EC 1.1.1.298: 3-hydroxypropionate dehydrogenase (NADP(+))

Other names: 3-hydroxypropanoate dehydrogenase (NADP(+))
Class: Oxidoreductases (EC 1.-.-.-) > Acting on the CH-OH group of donors (EC 1.1.-.-) > With NAD(+) or NADP(+) as acceptor (EC 1.1.1.-)
Reaction catalysed:
- 3-hydroxypropanoate + NADP(+) = 3-oxopropanoate + NADPH + H(+)
Rhea reactions: 3-hydroxypropanoate + NADP(+) = 3-oxopropanoate + NADPH + H(+) (RHEA:26438)
Comments:
- Catalyzes the reduction of 3-oxopropanoate to 3-hydroxypropanoate, a key step in the 3-hydroxypropanoate and the 3-hydroxypropanoate/4-hydroxybutyrate cycles, autotrophic CO2 fixation pathways found in some green non-sulfur phototrophic bacteria and archaea, respectively.
- The enzyme from Chloroflexus aurantiacus is bifunctional, and also catalyzes the upstream reaction in the pathway, EC 1.2.1.75.
- Different from EC 1.1.1.59 by cofactor preference.
Cofactors recorded on its proteins: FMN (30)

Swiss-Prot proteins (31 in 30 organisms):
- Cronobacter sakazakii (strain ATCC BAA-894) (Enterobacter sakazakii): rutE (A7MFX7)
- Enterobacter sp. (strain 638): rutE (A4W921)
- Escherichia coli (strain 55989 / EAEC): rutE (B7LFB8)
- Escherichia coli (strain ATCC 8739 / DSM 1576 / NBRC 3972 / NCIMB 8545 / WDCM 00012 / Crooks): rutE (B1IV89)
- Escherichia coli (strain K12 / DH10B): rutE (B1X9C9)
- Escherichia coli (strain K12 / MC4100 / BW2952): rutE (C4ZQD6)
- Escherichia coli (strain K12): rutE (P75894), ydfG (P39831)
- Escherichia coli (strain SE11): rutE (B6I984)
- Escherichia coli (strain SMS-3-5 / SECEC): rutE (B1LIZ7)
- Escherichia coli (strain UTI89 / UPEC): rutE (Q1RDK9)
- Escherichia coli O127:H6 (strain E2348/69 / EPEC): rutE (B7UNZ1)
- Escherichia coli O139:H28 (strain E24377A / ETEC): rutE (A7ZKB3)
- Escherichia coli O157:H7: rutE (Q8XAU9)
- Escherichia coli O157:H7 (strain EC4115 / EHEC): rutE (B5YU50)
- Escherichia coli O17:K52:H18 (strain UMN026 / ExPEC): rutE (B7N3G4)
- Escherichia coli O1:K1 / APEC: rutE (A1A9R3)
- Escherichia coli O45:K1 (strain S88 / ExPEC): rutE (B7MIF5)
- Escherichia coli O6:H1 (strain CFT073 / ATCC 700928 / UPEC): rutE (Q8FJ44)
- Escherichia coli O6:K15:H31 (strain 536 / UPEC): rutE (Q0TJ59)
- Escherichia coli O7:K1 (strain IAI39 / ExPEC): rutE (B7NLB8)
- Escherichia coli O8 (strain IAI1): rutE (B7M8Z3)
- Escherichia coli O81 (strain ED1a): rutE (B7MTF1)
- Escherichia coli O9:H4 (strain HS): rutE (A7ZYW3)
- Klebsiella pneumoniae subsp. pneumoniae (strain ATCC 700721 / MGH 78578): rutE (A6T798)
- Klebsiella variicola (strain 342) (Klebsiella pneumoniae): rutE (B5XXN4)
- Shigella dysenteriae serotype 1 (strain Sd197): rutE (Q32HQ3)
- Shigella flexneri: rutE (Q83RV4)
- Shigella flexneri serotype 5b (strain 8401): rutE (Q0T626)
- Shigella sonnei (strain Ss046): rutE (Q3Z3A5)
- Yersinia enterocolitica serotype O:8 / biotype 1B (strain NCTC 13174 / 8081): rutE (A1JMW8)
